Pathway figure: Schematic diagram depicting the proposed mechanisms of TGF-Beta-mediated cell motility via Ca2+/PKCA signaling pathway in pancreatic cancer cells
Paper: Molecular mechanisms underlying Ca2+-mediated motility of human pancreatic duct cells. Hui Dong, et al. Am J Physiol Cell Physiol. 2010 Dec;299(6):C1493-C1503. PMC3006328, Fig. 10
Text mining of the figure suggests these Homo sapiens genes: TLX2, TGFB1, PRKCA, TGFB2, TGFB3, NACA2

Caption: Schematic diagram depicting the proposed mechanisms of TGF-β-mediated cell motility via Ca2+/PKCα signaling pathway in pancreatic cancer cells. Binding of TGF-β with its membrane receptor results in production of inositol 1,4,5-trisphosphate (IP3) that activates IP3 receptors (IP3R) on the ER membrane and induces Ca2+ release from the ER. Depletion of the ER Ca2+ then activates the TRPC-encoded SOC and causes both Na+ and Ca2+ entry. The accumulated intracellular Na+ activates the entry mode of NCX1 and induces the inward transportation of Ca2+ via NCX1. An increase in [Ca2+]cyt mediates cell motility directly or indirectly via activation of Ca2+-dependent PKCα.
